MNXR181746: aldehyde dehydrogenase [NAD(P)+]

Reaction: NADH + perillate = Phellandral + NAD(+) + H2O
Not balanced or not checked.
Compounds:
- NADH (MNXM10; chebi:57945), C21H27N7O14P2, charge -2, SMILES NC(=O)C1=CN([C@@H]2O[C@H](COP(=O)([O-])OP(=O)([O-])OC[C@H]3O[C@@H](N4C=NC5=C4N=CN=C5N)[C@H](O)[C@@H]3O)[C@@H](O)[C@H]2O)C=CC1
- perillate (MNXM2414; chebi:62641), C10H13O2, charge -1, SMILES C=C(C)C1CC=C(C(=O)[O-])CC1
- Phellandral (MNXM74856; chebi:167401), C10H16O, charge 0, SMILES CC(C)C1CC=C(C=O)CC1
- NAD(+) (MNXM8; chebi:57540), C21H26N7O14P2, charge -1, SMILES NC(=O)C1=CC=C[N+]([C@@H]2O[C@H](COP(=O)([O-])OP(=O)([O-])OC[C@H]3O[C@@H](N4C=NC5=C4N=CN=C5N)[C@H](O)[C@@H]3O)[C@@H](O)[C@H]2O)=C1
- H2O (WATER; mnx:WATER), H2O, charge 0, SMILES [H]O[H]
EC numbers: 1.2.1.5 (aldehyde dehydrogenase [NAD(P)(+)])

The same reaction in each source database:
- ModelSEED rxn36429 (aldehyde dehydrogenase [NAD(P)+]; ALDEHYDE-DEHYDROGENASE-NADORNOP+-RXN.c.metaexp.CPD-12443_CPD-12467_NAD_NADH; ALDH; aldehyde:NAD(P)+ oxidoreductase): H2O + NAD + 4-isopropylcyclohexenecarbaldehyde = NADH + 4 H+ + Perillic acid
